4 reactions in ModelSEED biochemistry, ordered through shared intermediates.

1. RXN-10958.c (rxn21260): H2O + 1-PHOSPHATIDYL-1D-MYO-INOSITOL-35-BISPH <=> Phosphate + 1-PHOSPHATIDYL-1D-MYO-INOSITOL-5-PHOSPHA. EC 3.1.3.-, 3.1.3.95
2. ATP:1-phosphatidyl-1D-myo-inositol-5-phosphate 4-phosphotransferase (rxn17666): ATP + 1-PHOSPHATIDYL-1D-MYO-INOSITOL-5-PHOSPHA <=> ADP + H+ + PHOSPHATIDYL-MYO-INOSITOL-45-BISPHOSPHA. EC 2.7.1.149
3. RXN-13333.c (rxn17860): H2O + PHOSPHATIDYL-MYO-INOSITOL-45-BISPHOSPHA <=> H+ + Ins(1,4,5)P3 + 1,2-Diacyl-sn-glycerol. EC 3.1.4.11
4. type I PtdIns-4,5-P2 4-Ptase (rxn25833): H2O + PHOSPHATIDYL-MYO-INOSITOL-45-BISPHOSPHA <=> Phosphate + 1-PHOSPHATIDYL-1D-MYO-INOSITOL-5-PHOSPHA. EC 3.1.3.78

The MetaCyc pathway above is D-myo-inositol-5-phosphate metabolism.
Classes: Cyclitol Biosynthesis; Sugar Alcohol Biosynthesis; Sugar Derivative Biosynthesis; Phospholipid Biosynthesis; Fatty Acid and Lipid Biosynthesis; Secondary Metabolite Biosynthesis
Contained in: superpathway of inositol phosphate compounds